Organism: Pseudomonas aeruginosa PAO1
Location: Unknown
General function: type IV pilus biogenesis, type IV pilus-dependent motility, pilus assembly, type IV pilus-dependent motility

Protein: type 4 fimbrial biogenesis protein PilW (pilW, PA4552)